Reaction: ATP + D-Ribulose 5-phosphate <-> ADP + D-Ribulose 1,5-bisphosphate (SABIO-RK)

Spinacia oleracea: phosphoribulokinase (EC 2.7.1.19), P07591, P09559. Source: Kinetic and mutational analyses of the regulation of phosphoribulokinase by thioredoxins (PMID 10751409).
  ATP + D-Ribulose 5-phosphate => D-Ribulose 1,5-bisphosphate + ADP; tissue leaf; activated by 1,4-Dithiothreitol, Thioredoxin m
Spinacia oleracea: phosphoribulokinase (EC 2.7.1.19), P09559. Source: Action of calcium ions on spinach (Spinacia oleracea) chloroplast fructose bisphosphatase and other enzymes of the Calvin cycle (PMID 6258561).
  D-Ribulose 5-phosphate + ATP => ADP + D-Ribulose 1,5-bisphosphate; tissue leaf; cofactor Mg2+
Spinacia oleracea: phosphoribulokinase (EC 2.7.1.19), P09559, P09856. Source: Kinetic and mutational analyses of the regulation of phosphoribulokinase by thioredoxins (PMID 10751409).
  ATP + D-Ribulose 5-phosphate => D-Ribulose 1,5-bisphosphate + ADP; tissue leaf; activated by Thioredoxin f, 1,4-Dithiothreitol
  D-Ribulose 5-phosphate + ATP => ADP + D-Ribulose 1,5-bisphosphate; tissue leaf; activated by 1,4-Dithiothreitol, Thioredoxin f
Spinacia oleracea: phosphoribulokinase (EC 2.7.1.19), P09856, P09559. Source: Kinetic and mutational analyses of the regulation of phosphoribulokinase by thioredoxins (PMID 10751409).
  ATP + D-Ribulose 5-phosphate => ADP + D-Ribulose 1,5-bisphosphate; tissue leaf; activated by Thioredoxin f, 1,4-Dithiothreitol
  ATP + D-Ribulose 5-phosphate => D-Ribulose 1,5-bisphosphate + ADP; tissue leaf; activated by 1,4-Dithiothreitol, Thioredoxin f